Butorphanol
Oryctolagus cuniculus, Comparative Toxicogenomics Database, MeSH D002077

Effects on cell and tissue processes:
- [Tranylcypromine co-treated with Butorphanol] results in decreased regulation of blood pressure, in Cardiovascular System (PMID 1855717)
- [Tranylcypromine co-treated with Butorphanol] results in increased regulation of heart rate, in Heart (PMID 1855717)
